Olfr202 (MGI:MGI:3030036)
GO-CAM causal activity model. Organism: Mus musculus.

Annotated activities:
- Or5ac20 acts causally upstream of or within sensory perception of smell [PMID 14611657]
- Or5ac20 acts causally upstream of or within G protein-coupled receptor signaling pathway [PMID 14611657]
- Or5ac20 has olfactory receptor activity [PMID 14611657]
Other statements:
- Or5ac20 (located in membrane) [PMID 14611657]